A lipid-related gene of Macaca mulatta (LIPID MAPS Proteome Database).

GO function: sialyltransferase activity (IEA)
GO process: carbohydrate biosynthetic process (IEA); ganglioside biosynthetic process (IEA); oligosaccharide metabolic process (IEA); protein O-linked glycosylation (IEA)
GO component: integral component of Golgi membrane (IEA)
Domains: Glycosyl transferase, family 29; Sialyltransferase

Together, these records describe ST8SIA6, ST8 alpha-N-acetyl-neuraminide alpha-2,8-sialyltransferase 6 (Macaca mulatta).